A drug

Properties
Component: Heparinoid, Adrenal extract, Salicylic acid

Efficacy
Anti-inflammatory

The drug described above: Heparinoid, adrenal extract and salicylic acid
KEGG drug D04800
Also called: Amel S (TN)

Classification
Therapeutic category of drugs in Japan > 2  Agents affecting individual organs > 26  Epidermides > 264  Analgesics, anti-itchings, astringents, anti-inflammatory agents > 2649  Others

Comment
Therapeutic category: 2649
Product: D04800<JP>

Cross-references
PubChem: 17398169
